Relations of Homo sapiens CA10 in Comparative Toxicogenomics Database, through Pathway Commons
Gene-to-gene relations here were derived automatically, often by joining two papers through a shared chemical. They need not mean that one gene acts on the other.

CA10 has its expression controlled by NOG [PMID 27188386].
CA10 is affected by 4,4'-sulfonyldiphenol [PMID 31601247]; aflatoxin B1 [PMID 27153756]; all-trans-retinoic acid [PMID 23724009]; arsenite(3-) [PMID 23974009]; benzo[a]pyrene [PMID 27901495]; dorsomorphin [PMID 27188386]; methylmercury chloride [PMID 23179753, 28001369]; ochratoxin A [PMID 30559759]; phenylmercury acetate [PMID 26272509, 27188386]; thapsigargin [PMID 22378314]; thimerosal [PMID 27188386]; tunicamycin [PMID 22378314]; vorinostat [PMID 26272509, 27188386].